MNXR172315: long-chain fatty acid omega-monooxygenase

Reaction: 12-Hydroxylaurate (MNXM1099763) + NADP(+) (MNXM5) + H2O (WATER) = dodecanoate (MNXM402) + O2 (MNXM735438) + NADPH (MNXM738702)
Not balanced or not checked.
Compounds:
- 12-Hydroxylaurate (MNXM1099763; sabiorkM:30257)
- NADP(+) (MNXM5; chebi:58349), C21H25N7O17P3, charge -3, SMILES NC(=O)C1=CC=C[N+]([C@@H]2O[C@H](COP(=O)([O-])OP(=O)([O-])OC[C@H]3O[C@@H](N4C=NC5=C4N=CN=C5N)[C@H](OP(=O)([O-])[O-])[C@@H]3O)[C@@H](O)[C@H]2O)=C1
- H2O (WATER; mnx:WATER), H2O, charge 0, SMILES [H]O[H]
- dodecanoate (MNXM402; chebi:18262), C12H23O2, charge -1, SMILES CCCCCCCCCCCC(=O)[O-]
- O2 (MNXM735438; chebi:15379), O2, charge 0, SMILES O=O
- NADPH (MNXM738702; chebi:57783), C21H26N7O17P3, charge -4, SMILES NC(=O)C1=CN([C@@H]2O[C@H](COP(=O)([O-])OP(=O)([O-])OC[C@H]3O[C@@H](N4C=NC5=C4N=CN=C5N)[C@H](OP(=O)([O-])[O-])[C@@H]3O)[C@@H](O)[C@H]2O)C=CC1
EC numbers: 1.14.14.80 (long-chain fatty acid omega-monooxygenase)

The same reaction in each source database:
- SABIO-RK 14451: H+ + NADPH + O2 + Dodecanoate = H2O + NADP+ + 12-Hydroxylaurate
